Ligand: Q9JLI2
Organism: Mus musculus

Receptors in cell-cell communication lists:
Sdc3 (Syndecan-3): listed by OmniPath ligrecextra; stimulation; PMID 11751872